4-hydroxy-2,3-pentanedione-5-phosphate (cpd22715) in ModelSEED biochemistry

formula C5H7O7P, charge -2, mass 212.0; SMILES CC(=O)C(=O)[C@@H](O)COP(=O)([O-])[O-]; InChIKey DTZHMTDUIGHESZ-BYPYZUCNSA-L

Synonyms: (2S)-2-hydroxy-3,4-dioxopentyl phosphate; (2S)-2-hydroxy-3,4-diketopentyl phosphate; (2S)-2-hydroxy-3,4-diketopentyl phosphate dianion; (4S)-4-hydroxy-2,3-pentanedione 5-phosphate; (4S)-4-hydroxy-5-phosphooxypentane-2,3-dione; P-DPD

MetaCyc CPD-10551; ChEBI 71677

Formed in:
- ATP + 4-5-dihydroxy-2-3-pentanedione <=> ADP + H+ + 4-hydroxy-2,3-pentanedione-5-phosphate (rxn26350, EC 2.7.1.189)
- 3,4,4-trihydroxy-2-pentanone-5-phosphate => H2O + 4-hydroxy-2,3-pentanedione-5-phosphate (rxn26448)
Consumed in:
- 4-hydroxy-2,3-pentanedione-5-phosphate <=> 2-Phosphoglycolate + an unknown C3 fragment (rxn26349)
- 4-hydroxy-2,3-pentanedione-5-phosphate + G6799-MONOMER <=> CPLX0-7750 (rxn28728)
- 4-hydroxy-2,3-pentanedione-5-phosphate <=> 3-hydroxy-2,4-pentadione-5-phosphate (rxn48389, EC 5.3.1.32)